Endometriosis
Key event 2455, AOP-Wiki

Level of organisation: Tissue
Upstream events: Increase, Inflammation

Part of:
- AhR activation leading to endometriosis (AOP 577, as adverse outcome)